Reaction: (9Z,12Z)-octadecadienoate + H(+) + O2 + NADPH = crepenynate + NADP(+) + 2 H2O
Mass and charge balanced.

The same reaction in each source database:
- ModelSEED: NADPH + O2 + H+ + Linoleate = 2 H2O + NADP + Crepenynate

Names: crepenynate synthase; 1.14.99.33-RXN.c.metaexp.NADP_NADPH; delta12-fatty acid dehydrogenase; linoleate delta12-fatty acid acetylenase (desaturase); linoleate, hydrogen-donor:oxygen oxidoreductase (delta12-unsaturating); 1.14.99.33-RXN.v.metaexp.NADP_NADPH
EC numbers: 1.14.99.33 (Transferred entry: 1.14.19.39)
Source identifiers: ModelSEED rxn35631, ModelSEED rxn35633
MetaNetX MNXR181002
